decanoyl-[ACP] + 2 reduced [2Fe-2S]-[ferredoxin] + O2 + 2 H(+) = dec-9-enoyl-[ACP] + 2 oxidized [2Fe-2S]-[ferredoxin] + 2 H2O
Rhea reaction RHEA:65820

Left side:
- decanoyl-[ACP]: GENERIC:9640; reactive part O-(S-decanoylpantetheine-4'-phosphoryl)-L-serine residue (CHEBI:78468)
- O2 [dioxygen]: CHEBI:15379; formula O2, charge 0; SMILES O=O
- 2 x reduced [2Fe-2S]-[ferredoxin]: GENERIC:10001; reactive part [2Fe-2S](1+) (CHEBI:33738)
- 2 x H(+) [hydron]: CHEBI:15378; formula H, charge 1; SMILES [H+]
Right side:
- dec-9-enoyl-[ACP]: GENERIC:16916; reactive part O-(S-dec-9-enoylpantetheine-4-phosphoryl)serine residue (CHEBI:155842)
- 2 x oxidized [2Fe-2S]-[ferredoxin]: GENERIC:10000; reactive part [2Fe-2S](2+) (CHEBI:33737)
- 2 x H2O [water]: CHEBI:15377; formula H2O, charge 0; SMILES O
Reaction SMILES (left to right): *N[C@@H](COP(=O)([O-])OCC(C)(C)[C@@H](O)C(=O)NCCC(=O)NCCSC(=O)CCCCCCCCC)C(*)=O.S1[Fe]S[Fe+]1.S1[Fe]S[Fe+]1.O=O.[H+].[H+]>>*N[C@@H](COP(=O)([O-])OCC(C)(C)[C@@H](O)C(=O)NCCC(=O)NCCSC(=O)CCCCCCCC=C)C(*)=O.S1[Fe+]S[Fe+]1.S1[Fe+]S[Fe+]1.[H]O[H].[H]O[H]
Status: approved, chemically balanced.
Cross-references: MetaCyc RXN-21396
Comment: RHEA:65820 part of RHEA:65808 The electron donor has not been identified explicitly but most likely is ferredoxin in the bacterial cells.

Enzymes curated in Swiss-Prot (1 proteins, 1 organisms):
- Teredinibacter turnerae (strain ATCC 39867 / T7901): ttuB, Decanoyl-[acyl-carrier protein] acetylenase (C5BK13; experimental; PMID:26441143)

Literature: PMID:26441143
